Caption: Schematic diagram of the potentially harmful pathway in COVID-19 and Parkinson’s disease (PD): (a) the SARS-CoV-2 virus enters the brain via the olfactory bulb, binding to the ACE receptors. From there, it spreads via non-myelinated nerves into the brain. (b) In PD, there are two hypothetical, not yet fully understood, routes that the viral pathogen can use to enter the brain, either via the olfactory bulb (“brain-first” theory) or via the gastrointestinal mucosa (“body-first” theory), spreading into the brain via the vagal nerve.
Paper: SARS-CoV-2, COVID-19 and Parkinson’s Disease—Many Issues Need to Be Clarified—A Critical Review. Tsepo Goerttler, et al. Brain Sci. 2022 Apr;12(4):456. PMC9028450, F1
Pathway figure: SARS-CoV-2, COVID-19 and Parkinson’s Disease—Many Issues Need to Be Clarified—A Critical Review
